Pathway figure: MNK in hematological cancers
Paper: Deeping in the Role of the MAP-Kinases Interacting Kinases (MNKs) in Cancer. Celia Pinto-Díez, et al. Int J Mol Sci. 2020 Apr;21(8):2967. PMC7215568, F4

Caption: MNK in hematological cancers. Most of the MNK inhibitors act inhibiting eIF4E phosphorylation, although there are some exceptions. Niclosamide, an anthelminthic drug, affects eIF4E phosphorylation acting upstream ERK/MNK/eIF4E pathway. FL3 inhibits PHB affecting MNK/eIF4E and also eIF4A and therefore eIF4F complex formation. QL-X-138 targets BTK affecting PI3K/AKT/mTOR pathway and MNK1 phosphorylation. CGP57380, pyridine derivatives and SEL201 are also used in combination with rapamycin to enhance mTOR-targeted therapy. Red squares: inhibitors.
